Organism: Homo sapiens
Source: TRRUST v2
Content: regulatory links found by sentence-based text mining and checked by hand

Activated targets (1):
- CGA (glycoprotein hormones, alpha polypeptide): PMID 22446105

Transcription factor: DLX3 (distal-less homeobox 3)
